D-Glucosamine Hydrochloride (cpd30677) in ModelSEED biochemistry

Synonyms: D-(+)-Glucosamine Hydrochloride

Formed in:
- D-Glucosamine Hydrochloride [inside] <=> D-Glucosamine Hydrochloride [outside] (rxn39240)